PIAS3 protein (gene PIAS3, UniProt A6QQU9, BMDBP01781)

Organism: Bos taurus
Type: enzyme
General function: Involved in nucleic acid binding

Associated metabolites:
trans-Aconitic acid; Zinc